Sf3b3 (MGI:MGI:1289341)
Organism: Mus musculus
Type: Gene Ontology causal activity model
Gene products: Rbm14, Sf3b3

Activities:
1. protein binding, enabled by Sf3b3 [PMID 31794640]
   input: Rbm14 [PMID 31794640]